Thiosulfate sulfurtransferase (gene TST, UniProt P00586, BMDBP00114)

Organism: Bos taurus
Type: enzyme
EC: 2.8.1.1
General function: Inorganic ion transport and metabolism
Specific function: Together with MRPL18, acts as a mitochondrial import factor for the cytosolic 5S rRNA. Only the nascent unfolded cytoplasmic form is able to bind to the 5S rRNA (By similarity). Formation of iron-sulfur complexes and cyanide detoxification. Binds molecular oxygen and sulfur.

Reactions:
3-Mercaptopyruvic acid + Cyanide => Pyruvic acid + Thiocyanate

Associated metabolites:
Sulfite; Thiosulfate; Oxygen; Sulfate; Thiocyanate; Cyanide